Pathway: glycerol degradation via glycerol kinase pathway
Organism: Escherichia coli O139:H28 (strain E24377A / ETEC)

Class: Polyol metabolism

Sub-pathway: sn-glycerol 3-phosphate from glycerol
Step 1 of 1: Glycerol kinase, gene glpK (EcE24377A_4460), UniProt A7ZUE0, EC 2.7.1.30
  glycerol + ATP = sn-glycerol 3-phosphate + ADP + H(+) [RHEA:21644]
  Regulation: Activity of this regulatory enzyme is affected by several metabolites. Allosterically and non-competitively inhibited by fructose 1,6-bisphosphate (FBP) and unphosphorylated phosphocarrier protein EIIA-Glc (III-Glc), an integral component of the bacterial phosphotransferase (PTS) system.
  Function: Key enzyme in the regulation of glycerol uptake and metabolism. Catalyzes the phosphorylation of glycerol to yield sn-glycerol 3-phosphate.
  Evidence for the pathway: by sequence model

Sub-pathway: glycerone phosphate from sn-glycerol 3-phosphate (anaerobic route)
Step 1 of 1: Anaerobic glycerol-3-phosphate dehydrogenase subunit B, gene glpB (EcE24377A_2540), UniProt A7ZP63, EC 1.1.5.3
  a quinone + sn-glycerol 3-phosphate = dihydroxyacetone phosphate + a quinol [RHEA:18977]
  Cofactors: FMN
  Evidence for the pathway: by sequence model
